# Pik3c2a, phosphatidylinositol-4-phosphate 3-kinase, catalytic subunit type 2 alpha (Rattus norvegicus)

Lipid-related gene in the LIPID MAPS Proteome Database (LMP013445). Gene ID 361632. UniProt D3ZTF6.

Alternate names: phosphatidylinositol 4-phosphate 3-kinase C2 domain-containing subunit alpha; phosphoinositide-3-kinase, class 2, alpha polypeptide; phosphatidylinositol 3-kinase, C2 domain containing, alpha polypeptide; phosphatidylinositol-4-phosphate 3-kinase C2 domain-containing subunit alpha;
Map Location: 1q34-q35
Similarity: Contains 1 C2 domain
Similarity: Contains PI3K/PI4K domain
Similarity: Contains PIK helical domain
KEGG pathways: Inositol phosphate metabolism; Metabolic pathways; Phosphatidylinositol signaling system
Reactome pathways: Clathrin derived vesicle budding; Golgi Associated Vesicle Biogenesis; Membrane Trafficking; Metabolism; Metabolism of lipids and lipoproteins; Phospholipid metabolism; PI Metabolism; Synthesis of PIPs at the early endosome membrane; Synthesis of PIPs at the Golgi membrane; Synthesis of PIPs at the late endosome membrane; Synthesis of PIPs at the plasma membrane; trans-Golgi Network Vesicle Budding
GO function: 1-phosphatidylinositol-3-kinase activity (IBA); 1-phosphatidylinositol-4-phosphate 3-kinase activity (IBA); ATP binding (IEA); phosphatidylinositol binding (IEA)
GO process: endocytosis (ISS); phosphatidylinositol-mediated signaling (IEA)
GO component: cytoplasm (ISS); extracellular vesicular exosome (IEA); phosphatidylinositol 3-kinase complex (IBA); plasma membrane (ISS); vesicle (ISS)
Domains: Armadillo-type fold; C2 domain; Phosphatidylinositol 3-/4-kinase, catalytic domain; Phosphatidylinositol 3-kinase Ras-binding (PI3K RBD) domain; Phosphatidylinositol 3-kinase, C2 domain; Phosphatidylinositol 3/4-kinase, conserved site; Phosphatidylinositol Kinase; Phosphoinositide 3-kinase, accessory (PIK) domain; Phox homologous domain; Protein kinase-like domain; Ubiquitin-related domain